Reaction: beta-D-Galp-(1->3)-beta-D-GalpNAc (MNXM1107922) + L-serine (MNXM737787) = Peptide beta-D-galactosyl-(1->3)-N-acetyl-alpha-D-galactosaminyl-L-serine (MNXM730671) + H2O (WATER)
Not balanced or not checked.

The same reaction in each source database:
- ModelSEED: H2O + D-Galactosyl-3-(N-acetyl-beta-D-galactosaminyl)-L-serine = L-Serine + D-Galactosyl-3-N-acetyl-beta-D-galactosamine

Names: peptide-D-galactosyl-N-acetyl-alpha-D-galactosaminyl-L-serine D-galactosyl-N-acetyl-galactosaminohydrolase; D-Galactosyl-3-(N-acetyl-beta-D-galactosaminyl)-L-serine; R04527; mucinaminohydrolase; endo-alpha-N-acetylgalactosaminidase
EC numbers: 3.2.1.97 (endo-alpha-N-acetylgalactosaminidase)
Source identifiers: ModelSEED rxn03121
MetaNetX MNXR134452
